CTS1 (Saccharomyces cerevisiae): relations recorded in KEGG
The pairs below are inferred automatically from reactions and complexes. Any citations are for those, not for the pair itself.

CTS1 controls consumption of N-acetyl-D-glucosaminide.
CTS1 controls production of GlcNAc; N-acetyl-D-glucosaminide.